Caption: The box shows the metabolic enzyme in each step, and the number of unigenes is shown in the right of each step.
Paper: De Novo Assembly and Characterization of the Fruit Transcriptome of Chinese Jujube (Ziziphus jujuba Mill.) Using 454 Pyrosequencing and the Development of Novel Tri-Nucleotide SSR Markers. Yingyue Li, et al. PLoS One. 2014;9(9):e106438. PMC4153635, Figure 8
Pathway figure: De Novo Assembly and Characterization of the Fruit Transcriptome of Chinese Jujube (Ziziphus jujuba Mill.) Using 454 Pyrosequencing and the Development of Novel Tri-Nucleotide SSR Markers
